Automatic matches of the figure's words to Homo sapiens gene names (unchecked): TGFB1, RGS2, SMAD3, BGN, IL13RA2, IGFBP3, PRKG1, AKR1C3, CSF3, NOX4, LYN, SOD2, TRAF1

Caption: Upstream regulators and downstream biological effects predicted by Ingenuity Pathway Analysis on the proteome level. The “master regulators” of the analyzed dataset were predicted (blue and orange octagons), based on regulated proteins (green and red symbols indicate a fold change > |1.5| and a q-value <0.05) and literature data from the Ingenuity Knowledge Data Base. (a) TGF-β1, SMAD3, and RAC1 were the only upstream regulators predicted to be active, and (b) the estrogen receptor (group) was the only regulator predicted to be inhibited, when the full length syndecan-1 was expressed. (c) Regulated proteins were predicted to lead to a set of downstream biological effects, all pertaining to cell viability. All predicted regulators had a Z-score (activation score) > |1.9|, and a Fisher’s exact p-value < 0.05. Dashed lines are indirect effects, and the shape of the protein indicates the protein class (defined by IPA). Magnitude of regulations: TGF-β1 (Z-score = 2.62, P-value = 1.42e-06), SMAD3 (Z-score = 1.98, P-value = 1.38e-06), RAC1 (Z-score = 1.96, P-value = 2.15e-04), and the estrogen receptor (group) (Z-score = −2.0, P-value = 2.54e-02); proliferation of leukemia cell lines (Z-score = −2.08, P-value = 4.59e-06), proliferation of pancreatic cancer cell lines (Z-score = −1.96, P-value = 3.38e-03), proliferation of smooth muscle cells (Z-score = −1.95, P-value = 5.27e-03); death of epithelial cells (Z-score = 1.99, P-value = 5.96e-04), and apoptosis of connective tissue cells (Z-score = 1.91, P-value = 1.01e-03)
Paper: Molecular targets and signaling pathways regulated by nuclear translocation of syndecan-1. Tünde Szatmári, et al. BMC Cell Biol. 2017;18:34. PMC5721467, F4
Pathway figure: Upstream regulators and downstream biological effects predicted by Ingenuity Pathway Analysis on the proteome level
